Relations of Homo sapiens SLCO1B1 in Comparative Toxicogenomics Database, through Pathway Commons (part 3 of 4)
Gene-to-gene relations here were derived automatically, often by joining two papers through a shared chemical. They need not mean that one gene acts on the other.

SLCO1B1 changes the state of MRPS16 [PMID 16479312, 32406909]; MRPS17 [PMID 16479312, 32406909]; MRPS18C [PMID 16479312, 32406909]; MRPS2 [PMID 16479312, 32406909]; MRPS21 [PMID 16479312, 32406909]; MRPS22 [PMID 16479312, 32406909]; MRPS23 [PMID 16479312, 32406909]; MRPS28 [PMID 16479312, 32406909]; MRPS30 [PMID 16479312, 32406909]; MRPS33 [PMID 16479312, 32406909]; MRPS35 [PMID 16479312, 32406909]; MRPS5 [PMID 16479312, 32406909]; MRPS9 [PMID 16479312, 32406909]; MRRF [PMID 16479312, 32406909]; MSANTD3-TMEFF1 [PMID 16479312, 32406909]; MSL3B [PMID 16479312, 32406909]; MSMP [PMID 16479312, 32406909]; MSN [PMID 16479312, 32406909]; MSRA [PMID 16479312, 32406909]; MSRB1 [PMID 16479312, 32406909]; MT-CO2 [PMID 16479312, 32406909]; MT1X [PMID 16479312, 32406909]; MT2A [PMID 16479312, 32406909]; MTCL2 [PMID 16479312, 32406909]; MTFR1 [PMID 16479312, 32406909].
SLCO1B1 changes the state of MTFR2 [PMID 16479312, 32406909]; MTHFD2L [PMID 16479312, 32406909]; MTIF2 [PMID 16479312, 32406909]; MTM1 [PMID 16479312, 32406909]; MTMR2 [PMID 16479312, 32406909]; MTMR6 [PMID 16479312, 32406909]; MTMR9 [PMID 16479312, 32406909]; MTOR [PMID 16479312, 32406909]; MTR [PMID 16479312, 32406909]; MTRR [PMID 16479312, 32406909]; MTURN [PMID 16479312, 32406909]; MTX2 [PMID 16479312, 32406909]; MUC5AC [PMID 29681089, 29787794]; MXD1 [PMID 16479312, 32406909]; MXI1 [PMID 16479312, 32406909]; MYCBP2 [PMID 16479312, 32406909]; MYCT1 [PMID 16479312, 32406909]; MYH10 [PMID 16479312, 32406909]; MYH14 [PMID 16479312, 32406909]; MYH3 [PMID 16479312, 32406909]; MYL12A [PMID 16479312, 32406909]; MYL6 [PMID 16479312, 32406909]; MYL6B [PMID 16479312, 32406909]; MYO10 [PMID 16479312, 32406909]; MYO1E [PMID 16479312, 32406909].
SLCO1B1 changes the state of MYO5A [PMID 16479312, 32406909]; MYO5C [PMID 16479312, 32406909]; MYO9A [PMID 16479312, 32406909]; MYO9B [PMID 16479312, 32406909]; MYOF [PMID 16479312, 32406909]; MYORG [PMID 16479312, 32406909]; N4BP1 [PMID 16479312, 32406909]; NAA10 [PMID 16479312, 32406909]; NAA20 [PMID 16479312, 32406909]; NAA25 [PMID 16479312, 32406909]; NACA [PMID 16479312, 32406909]; NANS [PMID 16479312, 32406909]; NAP1L1 [PMID 16479312, 32406909]; NARS1 [PMID 16479312, 32406909]; NAV2 [PMID 16479312, 32406909]; NAXE [PMID 16479312, 32406909]; NBAS [PMID 16479312, 32406909]; NBEAL1 [PMID 16479312, 32406909]; NBPF1 [PMID 16479312, 32406909]; NBR1 [PMID 16479312, 32406909]; NCAPD2 [PMID 16479312, 32406909]; NCAPD3 [PMID 16479312, 32406909]; NCAPG2 [PMID 16479312, 32406909]; NCEH1 [PMID 16479312, 32406909]; NCKAP1 [PMID 16479312, 32406909].
SLCO1B1 changes the state of NCOA1 [PMID 15489543, 16534140, 21917910, 22022402, 22466564, 27871908]; NCOA2 [PMID 16479312, 32406909]; NCOA3 [PMID 16479312, 32406909]; NCOA4 [PMID 16479312, 32406909]; NCOA5 [PMID 16479312, 32406909]; NCOA6 [PMID 16479312, 32406909]; NCOR1 [PMID 16534140, 22022402, 22466564]; NCOR2 [PMID 16479312, 16534140, 21917910, 22022402, 22466564, 32406909]; NDUFA1 [PMID 16479312, 32406909]; NDUFA10 [PMID 16479312, 32406909]; NDUFA11 [PMID 16479312, 32406909]; NDUFA12 [PMID 16479312, 32406909]; NDUFA13 [PMID 16479312, 32406909]; NDUFA2 [PMID 16479312, 32406909]; NDUFA3 [PMID 16479312, 32406909]; NDUFA4 [PMID 16479312, 32406909]; NDUFA6 [PMID 16479312, 32406909]; NDUFA8 [PMID 16479312, 32406909]; NDUFA9 [PMID 16479312, 32406909]; NDUFAB1 [PMID 16479312, 32406909]; NDUFAF2 [PMID 16479312, 32406909]; NDUFAF4 [PMID 16479312, 32406909]; NDUFAF8 [PMID 16479312, 32406909]; NDUFB1 [PMID 16479312, 32406909]; NDUFB10 [PMID 16479312, 32406909].
SLCO1B1 changes the state of NDUFB11 [PMID 16479312, 32406909]; NDUFB2 [PMID 16479312, 32406909]; NDUFB3 [PMID 16479312, 32406909]; NDUFB4 [PMID 16479312, 32406909]; NDUFB5 [PMID 16479312, 32406909]; NDUFB7 [PMID 16479312, 32406909]; NDUFB8 [PMID 16479312, 32406909]; NDUFB9 [PMID 16479312, 32406909]; NDUFS1 [PMID 16479312, 32406909]; NDUFS4 [PMID 16479312, 32406909]; NDUFS5 [PMID 16479312, 32406909]; NDUFS6 [PMID 16479312, 32406909]; NDUFS7 [PMID 16479312, 32406909]; NDUFV2 [PMID 16479312, 32406909]; NECAP2 [PMID 16479312, 32406909]; NEDD4 [PMID 16479312, 32406909]; NEDD4L [PMID 16479312, 32406909]; NEDD8 [PMID 16479312, 32406909]; NEK7 [PMID 16479312, 32406909]; NEMP1 [PMID 16479312, 32406909]; NENF [PMID 16479312, 32406909]; NES [PMID 16479312, 32406909]; NEURL1 [PMID 16479312, 32406909]; NEURL1B [PMID 16479312, 32406909]; NF1 [PMID 16479312, 32406909].
SLCO1B1 changes the state of NFATC2 [PMID 16479312, 32406909]; NFE2L2 [PMID 16479312, 18550526]; NFKB1 [PMID 16479312, 16890772, 17640567, 18418899, 18852136, 21857970 and 2 more]; NFKBIZ [PMID 16479312, 32406909]; NFU1 [PMID 16479312, 32406909]; NFYA [PMID 19009557, 24947867]; NFYB [PMID 16479312, 32406909]; NGDN [PMID 16479312, 32406909]; NHLRC2 [PMID 16479312, 32406909]; NHP2 [PMID 16479312, 32406909]; NICOL1 [PMID 16479312, 32406909]; NIFK [PMID 16479312, 32406909]; NIP7 [PMID 16479312, 32406909]; NIPAL3 [PMID 16479312, 32406909]; NIPSNAP1 [PMID 16479312, 32406909]; NIT2 [PMID 16479312, 32406909]; NKAP [PMID 16479312, 32406909]; NME2 [PMID 16479312, 32406909]; NMNAT2 [PMID 16479312, 32406909]; NMRAL2P [PMID 16479312, 32406909]; NMU [PMID 16479312, 32406909]; NOD1 [PMID 16479312, 32406909]; NOP10 [PMID 16479312, 32406909]; NOPCHAP1 [PMID 16479312, 32406909]; NOTCH1 [PMID 16479312, 21498710, 24947867, 25108166, 29681089, 32406909 and 1 more].
SLCO1B1 changes the state of NOTCH2 [PMID 16479312, 32406909]; NPAS3 [PMID 16479312, 32406909]; NPC2 [PMID 16479312, 32406909]; NPEPPS [PMID 16479312, 32406909]; NPM3 [PMID 16479312, 32406909]; NQO1 [PMID 16479312, 32406909]; NQO2 [PMID 15350128, 24947867]; NR1D1 [PMID 16479312, 32406909]; NR1D2 [PMID 16479312, 32406909]; NR1H4 [PMID 13130122, 14684751, 15375181, 15489543, 15821044, 15935148 and 13 more]; NR1I2 [PMID 15883047, 16054614, 16534140, 17963371, 21291553, 21311750 and 4 more]; NR2C2 [PMID 16479312, 32406909]; NR3C1 [PMID 2298732, 16479312, 16534140, 18188457, 31299240, 32406909]; NRBF2 [PMID 16479312, 32406909]; NRIP1 [PMID 16479312, 32406909]; NSD1 [PMID 16479312, 32406909]; NSD2 [PMID 16479312, 32406909]; NSF [PMID 16479312, 32406909]; NSMAF [PMID 16479312, 32406909]; NSMCE1 [PMID 16479312, 32406909]; NSMCE2 [PMID 16479312, 32406909]; NSMCE4A [PMID 16479312, 32406909]; NT5C3A [PMID 16479312, 32406909]; NT5C3B [PMID 16479312, 32406909]; NT5E [PMID 16479312, 32406909].
SLCO1B1 changes the state of NTN4 [PMID 16479312, 32406909]; NTPCR [PMID 16479312, 32406909]; NUCKS1 [PMID 16479312, 32406909]; NUDT1 [PMID 16479312, 32406909]; NUDT11 [PMID 16479312, 32406909]; NUDT21 [PMID 16479312, 32406909]; NUDT22 [PMID 16479312, 32406909]; NUDT5 [PMID 16479312, 32406909]; NUF2 [PMID 16479312, 32406909]; NUMB [PMID 16479312, 32406909]; NUP133 [PMID 16479312, 32406909]; NUP155 [PMID 16479312, 32406909]; NUP160 [PMID 16479312, 32406909]; NUP188 [PMID 16479312, 32406909]; NUP205 [PMID 16479312, 32406909]; NUP37 [PMID 16479312, 32406909]; NUP54 [PMID 16479312, 32406909]; NUP58 [PMID 16479312, 32406909]; NUP93 [PMID 16479312, 32406909]; NUP98 [PMID 16479312, 32406909]; NUPR1 [PMID 16479312, 32406909]; OAS1 [PMID 16479312, 32406909]; OAS3 [PMID 16479312, 32406909]; OAZ1 [PMID 16479312, 32406909]; OAZ2 [PMID 16479312, 32406909].
SLCO1B1 changes the state of OBSCN [PMID 16479312, 32406909]; OCEL1 [PMID 16479312, 32406909]; OCIAD2 [PMID 16479312, 32406909]; OGDH [PMID 16479312, 32406909]; OLA1 [PMID 16479312, 32406909]; OPA1 [PMID 16479312, 32406909]; OPHN1 [PMID 16479312, 32406909]; ORC6 [PMID 16479312, 32406909]; OSBPL10 [PMID 16479312, 32406909]; OSBPL8 [PMID 16479312, 32406909]; OSGEP [PMID 16479312, 32406909]; OSGEPL1 [PMID 16479312, 32406909]; OST4 [PMID 16479312, 32406909]; OTUD7B [PMID 16479312, 32406909]; OXNAD1 [PMID 16479312, 32406909]; OXSR1 [PMID 16479312, 32406909]; P4HA1 [PMID 16479312, 32406909]; PA2G4 [PMID 16479312, 32406909]; PACC1 [PMID 16479312, 32406909]; PACS1 [PMID 16479312, 32406909]; PADI2 [PMID 16479312, 32406909]; PAICS [PMID 16479312, 32406909]; PALM2AKAP2 [PMID 16479312, 32406909]; PALS1 [PMID 16479312, 32406909]; PAPOLG [PMID 16479312, 32406909].
SLCO1B1 changes the state of PAPSS1 [PMID 15065880, 16479312, 32406909]; PAPSS2 [PMID 16479312, 32406909]; PARD3 [PMID 16479312, 32406909]; PARK7 [PMID 16479312, 32406909]; PARP1 [PMID 12168845, 12663503, 12874837, 14625852, 14660655, 14688022 and 67 more]; PARP4 [PMID 16479312, 32406909]; PARP9 [PMID 16479312, 32406909]; PARPBP [PMID 16479312, 32406909]; PAX6 [PMID 16479312, 32406909]; PBDC1 [PMID 16479312, 32406909]; PC [PMID 16479312, 32406909]; PCBD1 [PMID 16479312, 32406909]; PCBP1 [PMID 16479312, 32406909]; PCBP2 [PMID 16479312, 32406909]; PCCA [PMID 16479312, 32406909]; PCCB [PMID 16479312, 32406909]; PCDH10 [PMID 16479312, 32406909]; PCGF1 [PMID 16479312, 32406909]; PCGF3 [PMID 16479312, 32406909]; PCK2 [PMID 16479312, 32406909]; PCLAF [PMID 16479312, 32406909]; PCM1 [PMID 16479312, 32406909]; PCMT1 [PMID 16479312, 32406909]; PCNA [PMID 16479312, 32406909]; PCNP [PMID 16479312, 32406909].
SLCO1B1 changes the state of PCNT [PMID 16479312, 32406909]; PCNX1 [PMID 16479312, 32406909]; PDCD10 [PMID 16479312, 32406909]; PDCD4 [PMID 16479312, 32406909]; PDCD5 [PMID 16479312, 32406909]; PDCD6 [PMID 16479312, 32406909]; PDGFB [PMID 9581680, 24947867, 28189646, 29681089]; PDHA1 [PMID 16479312, 32406909]; PDHB [PMID 16479312, 32406909]; PDHX [PMID 16479312, 32406909]; PDIA4 [PMID 16479312, 32406909]; PDPK1 [PMID 16479312, 32406909]; PDPR [PMID 16479312, 32406909]; PDS5A [PMID 16479312, 32406909]; PDSS2 [PMID 16479312, 32406909]; PDZD2 [PMID 16479312, 32406909]; PDZD8 [PMID 16479312, 32406909]; PEAR1 [PMID 16479312, 32406909]; PEBP1 [PMID 16479312, 32406909]; PECAM1 [PMID 16479312, 32406909]; PEMT [PMID 16479312, 32406909]; PER3 [PMID 16479312, 32406909]; PERP [PMID 16479312, 32406909]; PEX5L [PMID 16479312, 32406909]; PFAS [PMID 16479312, 32406909].
SLCO1B1 changes the state of PFDN2 [PMID 16479312, 32406909]; PFDN4 [PMID 16479312, 32406909]; PFDN5 [PMID 16479312, 32406909]; PFDN6 [PMID 16479312, 32406909]; PFKFB2 [PMID 16479312, 32406909]; PFN1 [PMID 16479312, 32406909]; PGK1 [PMID 16479312, 32406909]; PGR [PMID 16601080, 20176623, 23398518, 24712521, 25752796]; PGRMC1 [PMID 16479312, 32406909]; PHACTR2 [PMID 16479312, 32406909]; PHACTR4 [PMID 16479312, 32406909]; PHAX [PMID 16479312, 32406909]; PHB1 [PMID 16479312, 32406909]; PHB2 [PMID 16479312, 32406909]; PHC3 [PMID 16479312, 32406909]; PHF19 [PMID 16479312, 32406909]; PHF2 [PMID 16479312, 32406909]; PHF20 [PMID 16479312, 32406909]; PHF3 [PMID 16479312, 32406909]; PHF6 [PMID 16479312, 32406909]; PHF8 [PMID 16479312, 32406909]; PHGDH [PMID 16479312, 32406909]; PHIP [PMID 16479312, 32406909]; PHKB [PMID 16479312, 32406909]; PHLDB3 [PMID 16479312, 32406909].
SLCO1B1 changes the state of PHLPP1 [PMID 16479312, 32406909]; PHLPP2 [PMID 16479312, 32406909]; PHTF2 [PMID 16479312, 32406909]; PI15 [PMID 16479312, 32406909]; PI4KA [PMID 16479312, 32406909]; PIAS1 [PMID 16479312, 32406909]; PIEZO1 [PMID 16479312, 32406909]; PIGP [PMID 16479312, 32406909]; PIGY [PMID 16479312, 32406909]; PIH1D1 [PMID 16479312, 32406909]; PIK3C2A [PMID 16479312, 32406909]; PIK3CB [PMID 16479312, 32406909]; PIK3R1 [PMID 16479312, 32406909]; PIKFYVE [PMID 16479312, 32406909]; PIMREG [PMID 16479312, 32406909]; PIN1 [PMID 16479312, 32406909]; PIR [PMID 16479312, 32406909]; PITPNM1 [PMID 16479312, 32406909]; PJA2 [PMID 16479312, 32406909]; PKD1 [PMID 16479312, 32406909]; PKD1P1 [PMID 16479312, 32406909]; PKIG [PMID 16479312, 32406909]; PKM [PMID 16479312, 32406909]; PKN2 [PMID 16479312, 32406909]; PLA2G4A [PMID 16479312, 32406909].
SLCO1B1 changes the state of PLA2G4C [PMID 16479312, 32406909]; PLAAT2 [PMID 16479312, 32406909]; PLAAT3 [PMID 16479312, 32406909]; PLAAT4 [PMID 16479312, 32406909]; PLAT [PMID 16479312, 18419748, 24947867, 33451022]; PLAUR [PMID 16479312, 32406909]; PLB1 [PMID 16479312, 32406909]; PLCB1 [PMID 16479312, 32406909]; PLCB3 [PMID 16479312, 32406909]; PLCB4 [PMID 16479312, 32406909]; PLCD1 [PMID 16479312, 32406909]; PLCG2 [PMID 16479312, 32406909]; PLCH2 [PMID 16479312, 32406909]; PLCXD3 [PMID 16479312, 32406909]; PLD2 [PMID 16479312, 32406909]; PLEC [PMID 16479312, 32406909]; PLEKHA5 [PMID 16479312, 32406909]; PLEKHA6 [PMID 16479312, 32406909]; PLEKHF1 [PMID 16479312, 32406909]; PLEKHM3 [PMID 16479312, 32406909]; PLK1 [PMID 16479312, 32406909]; PLPPR5 [PMID 16479312, 32406909]; PLS3 [PMID 16479312, 32406909]; PLSCR4 [PMID 16479312, 32406909]; PLXNA3 [PMID 16479312, 32406909].
SLCO1B1 changes the state of PLXNB1 [PMID 16479312, 32406909]; PLXND1 [PMID 16479312, 32406909]; PMFBP1 [PMID 16479312, 32406909]; PML [PMID 16479312, 28125064]; PMS2CL [PMID 16479312, 32406909]; PNO1 [PMID 16479312, 32406909]; PNPLA6 [PMID 16479312, 32406909]; POC1A [PMID 16479312, 32406909]; POC5 [PMID 16479312, 32406909]; PODXL [PMID 16479312, 32406909]; POGK [PMID 16479312, 32406909]; POGZ [PMID 16479312, 32406909]; POLA1 [PMID 16479312, 32406909]; POLB [PMID 16479312, 32406909]; POLD3 [PMID 16479312, 32406909]; POLD4 [PMID 16479312, 32406909]; POLE [PMID 16479312, 32406909]; POLE2 [PMID 16479312, 32406909]; POLE4 [PMID 16479312, 32406909]; POLG [PMID 16479312, 32406909]; POLQ [PMID 16479312, 32406909]; POLR1F [PMID 16479312, 32406909]; POLR1H [PMID 16479312, 32406909]; POLR2F [PMID 16479312, 32406909]; POLR2G [PMID 16479312, 32406909].
SLCO1B1 changes the state of POLR2K [PMID 16479312, 32406909]; POLR2L [PMID 16479312, 32406909]; POLR3A [PMID 16479312, 32406909]; POMP [PMID 16479312, 32406909]; PON1 [PMID 15169886, 20728021, 24947867]; POP5 [PMID 16479312, 32406909]; POP7 [PMID 16479312, 32406909]; POPDC3 [PMID 16479312, 32406909]; POTEE [PMID 24947867, 33765217]; POU2F1 [PMID 16479312, 32406909]; PPA1 [PMID 16479312, 32406909]; PPARA [PMID 11779144, 16046661, 16479312, 23564645, 26750564, 32259555 and 2 more]; PPARG [PMID 20176623, 23398518, 25314719]; PPCDC [PMID 16479312, 32406909]; PPDPF [PMID 16479312, 32406909]; PPFIA1 [PMID 16479312, 32406909]; PPFIA4 [PMID 16479312, 32406909]; PPFIBP1 [PMID 16479312, 32406909]; PPHLN1 [PMID 16479312, 32406909]; PPIA [PMID 16479312, 32406909]; PPIB [PMID 16479312, 32406909]; PPIP5K2 [PMID 16479312, 32406909]; PPL [PMID 16479312, 32406909]; PPM1H [PMID 16479312, 32406909]; PPP1R12C [PMID 16479312, 32406909].
SLCO1B1 changes the state of PPP1R13B [PMID 16479312, 32406909]; PPP1R14B [PMID 16479312, 32406909]; PPP1R15A [PMID 16479312, 29109149, 32406909]; PPP1R7 [PMID 16479312, 32406909]; PPP1R8 [PMID 16479312, 32406909]; PPP2CA [PMID 16479312, 22000993, 23564645, 27393157, 29984889, 32406909 and 1 more]; PPP2R1A [PMID 23564645, 27393157, 29984889]; PPP2R2A [PMID 16479312, 32406909]; PPP2R3A [PMID 16479312, 32406909]; PPP2R5A [PMID 16479312, 32406909]; PPP2R5C [PMID 16479312, 32406909]; PPP2R5E [PMID 16479312, 32406909]; PPP3CA [PMID 19880376, 24947867]; PPP3R1 [PMID 19880376, 24947867]; PPP4R1 [PMID 16479312, 32406909]; PPP4R1L [PMID 16479312, 32406909]; PPP4R2 [PMID 16479312, 32406909]; PPP4R3A [PMID 16479312, 32406909]; PPP6C [PMID 16479312, 32406909]; PPP6R3 [PMID 16479312, 32406909]; PPTC7 [PMID 16479312, 32406909]; PPWD1 [PMID 16479312, 32406909]; PRAC1 [PMID 16479312, 32406909]; PRADC1 [PMID 16479312, 32406909]; PRC1 [PMID 16479312, 32406909].
SLCO1B1 changes the state of PRCP [PMID 16479312, 32406909]; PRDX1 [PMID 16479312, 32406909]; PRDX2 [PMID 16479312, 32406909]; PRDX3 [PMID 16479312, 32406909]; PRDX4 [PMID 16479312, 32406909]; PRDX5 [PMID 16479312, 32406909]; PRELID1 [PMID 16479312, 32406909]; PRELID2 [PMID 16479312, 32406909]; PREP [PMID 16479312, 32406909]; PRICKLE4 [PMID 16479312, 32406909]; PRKAA1 [PMID 16479312, 32406909]; PRKAG1 [PMID 16479312, 32406909]; PRKCE [PMID 16534140, 17644113]; PRKCI [PMID 16479312, 32406909]; PRKDC [PMID 16479312, 32406909]; PRMT3 [PMID 16479312, 32406909]; PRNP [PMID 16479312, 32406909]; PROCR [PMID 16479312, 32406909]; PRP4K [PMID 16479312, 32406909]; PRPF19 [PMID 16479312, 32406909]; PRPF8 [PMID 16479312, 32406909]; PRPS2 [PMID 16479312, 32406909]; PRPSAP1 [PMID 16479312, 32406909]; PRR13 [PMID 16479312, 32406909]; PRR16 [PMID 16479312, 32406909].
SLCO1B1 changes the state of PRRC2B [PMID 16479312, 32406909]; PRTFDC1 [PMID 16479312, 32406909]; PSD3 [PMID 16479312, 32406909]; PSENEN [PMID 16479312, 32406909]; PSMA1 [PMID 16479312, 19349280, 32406909]; PSMA2 [PMID 16479312, 32406909]; PSMA3 [PMID 16479312, 32406909]; PSMA4 [PMID 16479312, 32406909]; PSMA5 [PMID 16479312, 32406909]; PSMA6 [PMID 16479312, 32406909]; PSMB1 [PMID 16479312, 32406909]; PSMB10 [PMID 16479312, 32406909]; PSMB2 [PMID 16479312, 32406909]; PSMB3 [PMID 16479312, 32406909]; PSMB4 [PMID 16479312, 32406909]; PSMB5 [PMID 16479312, 32406909]; PSMB6 [PMID 16479312, 32406909]; PSMB9 [PMID 16479312, 32406909]; PSMC2 [PMID 16479312, 32406909]; PSMC4 [PMID 16479312, 32406909]; PSMD10 [PMID 16479312, 32406909]; PSMD11 [PMID 16479312, 32406909]; PSMD13 [PMID 16479312, 32406909]; PSMD6 [PMID 16479312, 32406909]; PSMD8 [PMID 16479312, 32406909].
SLCO1B1 changes the state of PSMD9 [PMID 16479312, 32406909]; PSME1 [PMID 16479312, 32406909]; PSME3 [PMID 16479312, 32406909]; PSME3IP1 [PMID 16479312, 32406909]; PSME4 [PMID 16479312, 32406909]; PSRC1 [PMID 16479312, 32406909]; PSTK [PMID 16479312, 32406909]; PTGES3 [PMID 16479312, 32406909]; PTGR1 [PMID 16479312, 32406909]; PTGS2 [PMID 17395887, 21857970, 24947867, 27279714, 29681089]; PTK2 [PMID 9766529, 10697531, 12140745, 12826665, 14660655, 14750173 and 95 more]; PTPN11 [PMID 16479312, 32406909]; PTPN13 [PMID 16479312, 32406909]; PTPN14 [PMID 16479312, 32406909]; PTPN21 [PMID 16479312, 32406909]; PTPRF [PMID 16479312, 32406909]; PTPRK [PMID 16479312, 32406909]; PTPRM [PMID 16479312, 32406909]; PTTG1 [PMID 16479312, 32406909]; PUF60 [PMID 16479312, 32406909]; PUM2 [PMID 16479312, 32406909]; PVT1 [PMID 16479312, 32406909]; PXK [PMID 16479312, 32406909]; PXMP2 [PMID 16479312, 32406909]; PYM1 [PMID 16479312, 32406909].
SLCO1B1 changes the state of QKI [PMID 16479312, 32406909]; R3HDM1 [PMID 16479312, 32406909]; RAB27B [PMID 16479312, 32406909]; RAB30 [PMID 16479312, 32406909]; RAB32 [PMID 16479312, 32406909]; RAB3D [PMID 16479312, 32406909]; RAB3GAP1 [PMID 16479312, 32406909]; RAB4A [PMID 16479312, 32406909]; RAB6A [PMID 16479312, 32406909]; RABGAP1 [PMID 16479312, 32406909]; RAC2 [PMID 16479312, 32406909]; RACGAP1 [PMID 16479312, 32406909]; RACK1 [PMID 16479312, 32406909]; RAD21 [PMID 16479312, 32406909]; RAD51C [PMID 16479312, 32406909]; RAD52 [PMID 16479312, 32406909]; RAE1 [PMID 16479312, 32406909]; RALGAPA1 [PMID 16479312, 32406909]; RALGAPB [PMID 16479312, 32406909]; RAN [PMID 16479312, 32406909]; RANGRF [PMID 16479312, 32406909]; RAP1A [PMID 16479312, 32406909]; RAP1GDS1 [PMID 16479312, 32406909]; RAP2B [PMID 16479312, 32406909]; RAPGEF1 [PMID 16479312, 32406909].
SLCO1B1 changes the state of RAPGEF2 [PMID 16479312, 32406909]; RAPH1 [PMID 16479312, 32406909]; RARS1 [PMID 16479312, 32406909]; RASA1 [PMID 16479312, 32406909]; RASSF2 [PMID 16479312, 32406909]; RASSF8 [PMID 16479312, 32406909]; RB1 [PMID 22484375, 24712521]; RBFOX2 [PMID 16479312, 32406909]; RBIS [PMID 16479312, 32406909]; RBL2 [PMID 16479312, 32406909]; RBM24 [PMID 16479312, 32406909]; RBM27 [PMID 16479312, 32406909]; RBM33 [PMID 16479312, 32406909]; RBM38 [PMID 16479312, 32406909]; RBM39 [PMID 16479312, 32406909]; RBM43 [PMID 16479312, 32406909]; RBM45 [PMID 16479312, 32406909]; RBMX [PMID 16479312, 32406909]; RBP7 [PMID 16479312, 32406909]; RBX1 [PMID 16479312, 32406909]; RC3H1 [PMID 16479312, 32406909]; RCAN1 [PMID 16479312, 32406909]; RCN1 [PMID 16479312, 32406909]; RCOR1 [PMID 16479312, 32406909]; RECQL [PMID 16479312, 32406909].
SLCO1B1 changes the state of REL [PMID 9081680, 16046661, 23564645, 32259555]; RELA [PMID 9081680, 16046661, 16479312, 16890772, 17640567, 18852136 and 8 more]; RELB [PMID 16479312, 18418899]; RELCH [PMID 16479312, 32406909]; RELN [PMID 16479312, 32406909]; REPS2 [PMID 16479312, 32406909]; RERE [PMID 16479312, 32406909]; RESF1 [PMID 16479312, 32406909]; REV3L [PMID 16479312, 32406909]; REXO2 [PMID 16479312, 32406909]; RFC5 [PMID 16479312, 32406909]; RFWD3 [PMID 16479312, 32406909]; RFX7 [PMID 16479312, 32406909]; RGL1 [PMID 16479312, 32406909]; RGS20 [PMID 16479312, 32406909]; RGS5 [PMID 16479312, 32406909]; RHBDD1 [PMID 16479312, 32406909]; RHBDL1 [PMID 16479312, 32406909]; RHEB [PMID 16479312, 32406909]; RHOA [PMID 16479312, 32406909]; RHOB [PMID 16479312, 32406909]; RHOG [PMID 16479312, 32406909]; RICTOR [PMID 16479312, 32406909]; RIDA [PMID 16479312, 32406909]; RIF1 [PMID 16479312, 32406909].
SLCO1B1 changes the state of RLF [PMID 16479312, 32406909]; RMRP [PMID 16479312, 32406909]; RNASEH2A [PMID 16479312, 32406909]; RNF111 [PMID 16479312, 32406909]; RNF14 [PMID 16479312, 32406909]; RNF141 [PMID 16479312, 32406909]; RNF144A [PMID 16479312, 32406909]; RNF144B [PMID 16479312, 32406909]; RNF149 [PMID 16479312, 32406909]; RNF181 [PMID 16479312, 32406909]; RNF19A [PMID 16479312, 32406909]; RNF19B [PMID 16479312, 32406909]; RNF213 [PMID 16479312, 32406909]; RNF7 [PMID 16479312, 32406909]; RNGTT [PMID 16479312, 32406909]; ROBO4 [PMID 16479312, 32406909]; ROCK2 [PMID 16479312, 32406909]; ROMO1 [PMID 16479312, 32406909]; RORB [PMID 16479312, 32406909]; RP2 [PMID 16479312, 32406909]; RPA2 [PMID 16479312, 32406909]; RPF2 [PMID 16479312, 32406909]; RPL10 [PMID 16479312, 32406909]; RPL10A [PMID 16479312, 32406909]; RPL11 [PMID 16479312, 32406909].
SLCO1B1 changes the state of RPL12 [PMID 16479312, 32406909]; RPL13 [PMID 16479312, 32406909]; RPL13AP5 [PMID 16479312, 32406909]; RPL14 [PMID 16479312, 32406909]; RPL15 [PMID 16479312, 32406909]; RPL17 [PMID 16479312, 32406909]; RPL18 [PMID 16479312, 32406909]; RPL18A [PMID 16479312, 32406909]; RPL19 [PMID 16479312, 32406909]; RPL22 [PMID 16479312, 32406909]; RPL22L1 [PMID 16479312, 32406909]; RPL23 [PMID 16479312, 32406909]; RPL23A [PMID 16479312, 32406909]; RPL24 [PMID 16479312, 32406909]; RPL26 [PMID 16479312, 32406909]; RPL26L1 [PMID 16479312, 32406909]; RPL27 [PMID 16479312, 32406909]; RPL27A [PMID 16479312, 32406909]; RPL28 [PMID 16479312, 32406909]; RPL29 [PMID 16479312, 32406909]; RPL30 [PMID 16479312, 32406909]; RPL31 [PMID 16479312, 32406909]; RPL32 [PMID 16479312, 32406909]; RPL34 [PMID 16479312, 32406909]; RPL35 [PMID 16479312, 32406909].
SLCO1B1 changes the state of RPL35A [PMID 16479312, 32406909]; RPL36 [PMID 16479312, 32406909]; RPL36A [PMID 16479312, 32406909]; RPL36AL [PMID 16479312, 32406909]; RPL37 [PMID 16479312, 32406909]; RPL37A [PMID 16479312, 32406909]; RPL38 [PMID 16479312, 32406909]; RPL39 [PMID 16479312, 32406909]; RPL39L [PMID 16479312, 32406909]; RPL4 [PMID 16479312, 32406909]; RPL41 [PMID 16479312, 32406909]; RPL5 [PMID 16479312, 32406909]; RPL6 [PMID 16479312, 32406909]; RPL7 [PMID 16479312, 32406909]; RPL7A [PMID 16479312, 32406909]; RPL8 [PMID 16479312, 32406909]; RPL9 [PMID 16479312, 32406909]; RPL9P7 [PMID 16479312, 32406909]; RPL9P8 [PMID 16479312, 32406909]; RPLP0 [PMID 16479312, 32406909]; RPLP1 [PMID 16479312, 32406909]; RPLP2 [PMID 16479312, 32406909]; RPPH1 [PMID 16479312, 32406909]; RPS10 [PMID 16479312, 32406909]; RPS11 [PMID 16479312, 32406909].
SLCO1B1 changes the state of RPS12 [PMID 16479312, 32406909]; RPS13 [PMID 16479312, 32406909]; RPS14 [PMID 16479312, 32406909]; RPS15 [PMID 16479312, 32406909]; RPS15A [PMID 16479312, 32406909]; RPS16 [PMID 16479312, 32406909]; RPS18 [PMID 16479312, 32406909]; RPS19 [PMID 16479312, 32406909]; RPS19BP1 [PMID 16479312, 32406909]; RPS2 [PMID 16479312, 32406909]; RPS20 [PMID 16479312, 32406909]; RPS21 [PMID 16479312, 32406909]; RPS23 [PMID 16479312, 32406909]; RPS24 [PMID 16479312, 32406909]; RPS25 [PMID 16479312, 32406909]; RPS26 [PMID 16479312, 32406909]; RPS27 [PMID 16479312, 32406909]; RPS27A [PMID 16479312, 32406909]; RPS27L [PMID 16479312, 32406909]; RPS28 [PMID 16479312, 32406909]; RPS29 [PMID 16479312, 32406909]; RPS3 [PMID 16479312, 32406909]; RPS3A [PMID 16479312, 32406909]; RPS4X [PMID 16479312, 32406909]; RPS5 [PMID 16479312, 32406909].
SLCO1B1 changes the state of RPS6 [PMID 16479312, 32406909]; RPS6KA3 [PMID 16479312, 32406909]; RPS6KC1 [PMID 16479312, 32406909]; RPS7 [PMID 16479312, 32406909]; RPS8 [PMID 16479312, 32406909]; RPS9 [PMID 16479312, 32406909]; RPSA [PMID 16479312, 32406909]; RPSA2 [PMID 16479312, 32406909]; RRAS2 [PMID 16479312, 32406909]; RRBP1 [PMID 16479312, 32406909]; RREB1 [PMID 16479312, 32406909]; RRM1 [PMID 16479312, 32406909]; RRM2B [PMID 16479312, 32406909]; RRN3 [PMID 16479312, 32406909]; RRP15 [PMID 16479312, 32406909]; RSL24D1 [PMID 16479312, 32406909]; RTCB [PMID 16479312, 32406909]; RTF2 [PMID 16479312, 32406909]; RTN3 [PMID 16479312, 32406909]; RTN4 [PMID 16479312, 32406909]; RTN4IP1 [PMID 16479312, 32406909]; RTP4 [PMID 16479312, 32406909]; RTRAF [PMID 16479312, 32406909]; RUVBL1 [PMID 16479312, 32406909]; RUVBL2 [PMID 16479312, 21798748, 24947867, 32406909].
SLCO1B1 changes the state of RWDD2B [PMID 16479312, 32406909]; RXRA [PMID 11779144, 15578590, 15824121, 16046661, 16534140, 20153625 and 6 more]; RXRB [PMID 11939783, 16534140, 22022402]; S100A10 [PMID 16479312, 32406909]; S100A11 [PMID 16479312, 32406909]; S100A4 [PMID 21924240, 24947867]; S100A6 [PMID 16479312, 32406909]; S100P [PMID 16479312, 32406909]; SAC3D1 [PMID 16479312, 32406909]; SACM1L [PMID 16479312, 32406909]; SAMD9 [PMID 16479312, 32406909]; SAP18 [PMID 16479312, 32406909]; SAP30 [PMID 16479312, 32406909]; SAPCD2 [PMID 16479312, 32406909]; SAR1A [PMID 16479312, 32406909]; SART3 [PMID 16479312, 32406909]; SASH1 [PMID 16479312, 32406909]; SASS6 [PMID 16479312, 32406909]; SATB2 [PMID 16479312, 32406909]; SBDSP1 [PMID 16479312, 32406909]; SBNO2 [PMID 16479312, 32406909]; SCAI [PMID 16479312, 32406909]; SCAND1 [PMID 16479312, 32406909]; SCN8A [PMID 16479312, 32406909]; SCRIB [PMID 16479312, 32406909].
SLCO1B1 changes the state of SCRN1 [PMID 16479312, 32406909]; SCYL1 [PMID 16479312, 32406909]; SDCBP [PMID 16479312, 32406909]; SDF2L1 [PMID 16479312, 32406909]; SDHAF3 [PMID 16479312, 32406909]; SDHAP1 [PMID 16479312, 32406909]; SDHD [PMID 16479312, 32406909]; SEC11A [PMID 16479312, 32406909]; SEC13 [PMID 16479312, 32406909]; SEC23A [PMID 16479312, 32406909]; SEC23B [PMID 16479312, 32406909]; SEC24B [PMID 16479312, 32406909]; SEC24D [PMID 16479312, 32406909]; SEC31A [PMID 16479312, 32406909]; SEC61G [PMID 16479312, 32406909]; SEC62 [PMID 16479312, 32406909]; SECISBP2L [PMID 16479312, 32406909]; SEL1L [PMID 16479312, 32406909]; SEL1L3 [PMID 16479312, 32406909]; SELENOF [PMID 16479312, 32406909]; SELENOK [PMID 16479312, 32406909]; SEMA3C [PMID 16479312, 32406909]; SEMA3D [PMID 16479312, 32406909]; SEPTIN10 [PMID 16479312, 32406909]; SERBP1 [PMID 16479312, 32406909].
SLCO1B1 changes the state of SERPINA7 [PMID 20176623, 20804816]; SERTAD1 [PMID 16479312, 32406909]; SERTAD2 [PMID 16479312, 32406909]; SERTAD3 [PMID 16479312, 32406909]; SESN2 [PMID 16479312, 32406909]; SETD2 [PMID 16479312, 32406909]; SF3B1 [PMID 16479312, 32406909]; SF3B3 [PMID 16479312, 21798748, 24947867, 32406909]; SF3B5 [PMID 16479312, 32406909]; SF3B6 [PMID 16479312, 32406909]; SFXN1 [PMID 16479312, 32406909]; SH3BGRL3 [PMID 16479312, 32406909]; SH3D19 [PMID 16479312, 32406909]; SH3D21 [PMID 16479312, 32406909]; SH3GL3 [PMID 16479312, 32406909]; SH3KBP1 [PMID 16479312, 32406909]; SHBG [PMID 24947867, 25349334]; SHC1 [PMID 14674888, 16479312]; SHCBP1 [PMID 16479312, 32406909]; SHISAL1 [PMID 16479312, 32406909]; SHMT2 [PMID 16479312, 32406909]; SHPK [PMID 16479312, 32406909]; SHROOM2 [PMID 16479312, 32406909]; SHTN1 [PMID 16479312, 32406909]; SIGMAR1 [PMID 16479312, 32406909].